The Adaptor Protein 4 Chaparone (AAGAB) Family (TC 8.A.203)

Transporter Classification Database family. Class 8: Accessory Factors Involved in Transport; subclass 8.A: Auxiliary transport proteins. 1 transport systems.

8.A.203.1.1  The adaptor protein 4 chaparone, AAGAB, of 315 aas and 1 - 3 N-terminal TMSs (residues 1 - 120). It may be involved in endocytic recycling of growth factor receptors such as EGFR (Pohler et al. 2012). The adaptor protein chaperone, AAGAB, stabilizes AP-4 complex subunits (Mattera et al. 2022). AP-4 is a heterotetrameric complex composed of epsilon, beta4, mu4, and sigma4 subunits that mediates export of a subset of transmembrane cargos, including autophagy protein 9A (ATG9A), from the trans-Golgi network (TGN). AP-4 has received attention because mutations in any of its subunits cause a complicated form of hereditary spastic paraplegia referred to as "AP-4-deficiency syndrome." The identification of proteins that interact with AP-4 has revealed the mechanisms of AP-4-dependent cargo sorting and distribution within the cell. Mattera et al. 2022 reported that the alpha- and gamma-adaptin-binding protein (AAGAB, also known as p34) binds to and stabilizes the AP-4 epsilon and sigma4 subunits, thus promoting complex assembly. The physiological importance of these interactions is underscored by the observation that AAGAB-knockout cells exhibit reduced levels of AP-4 subunits and accumulation of ATG9A at the TGN like those in cells with mutations in AP-4-subunit genes. Thus, AP-4 assembly is not spontaneous but is AAGAB-assisted, further contributing to the understanding of an adaptor protein complex that is critically involved in development of the central nervous system (Mattera et al. 2022).
Example: AAGAB of Homo sapiens
Protein: AAGAB (Q6PD74) - Alpha- and gamma-adaptin-binding protein p34 - Homo sapiens (Human) - Cytoplasm